Foxp3: innate immunity interactions
Curated in InnateDB. Organism: Mus musculus.

Foxp3 interacts with Foxo1 (transcriptional regulation; Foxp3 dna). chromatin immunoprecipitation assay, natural T-regulatory cell, thymus, PMID 20467422
Foxp3 interacts with Foxo3 (transcriptional regulation; Foxp3 dna). chromatin immunoprecipitation assay, natural T-regulatory cell, thymus, PMID 20467422
Foxp3 interacts with Icos (physical association; Icos dna). chromatin immunoprecipitation assays, regulatory T cell, PMID 19182775
Foxp3 interacts with Irf1 (transcriptional regulation; Irf1 dna). chromatin immunoprecipitation assays, T cell, spleen, PMID 18641303
Foxp3 interacts with Irf4 (physical association). anti bait coimmunoprecipitation, regulatory T cell, PMID 19182775
Foxp3 interacts with Irf4 (transcriptional regulation). chromatin immunoprecipitation assays, regulatory T cell, PMID 19182775
Foxp3 interacts with Nfatc1 (physical association; Nfatc1 dna). chromatin immunoprecipitation assays, T cell, peripheral blood, PMID 19564342
Foxp3 interacts with Rorc (physical association; Rorc dna). anti tag coimmunoprecipitation, epithelial cell, embryonic kidney cell line, PMID 18434325; anti tag coimmunoprecipitation, PMID 18368049
Foxp3 interacts with Tbp (physical association). chromatin immunoprecipitation assay, T cell, PMID 21131965
Foxp3 interacts with Tcf3 (physical association). chromatin immunoprecipitation assay, T cell, PMID 21131965
Nfatc1 interacts with Foxp3 (physical association; Foxp3 dna). chromatin immunoprecipitation assay, T cell, spleen, PMID 22991461
Smad3 interacts with Foxp3 (physical association; Foxp3 dna). chromatin immunoprecipitation assay, T cell, spleen, PMID 22991461